Relations of Homo sapiens COPG2IT1 in Comparative Toxicogenomics Database, through Pathway Commons
This database curates links between chemicals and genes. Its gene-to-gene pairs are inferred by rule, often only because both genes are linked to the same chemical, so the cited papers may not show a direct effect.

COPG2IT1 has its expression controlled by NOG [PMID 27188386].
COPG2IT1 is affected by dorsomorphin [PMID 27188386]; nickel atom [PMID 25583101]; p-chloromercuribenzoic acid [PMID 26272509, 27188386]; propanal [PMID 26079696]; rotenone [PMID 29955902]; sodium arsenite [PMID 29301061]; valproic acid [PMID 25192806]; vorinostat [PMID 27188386].